NAC, NAC, Knockin’ on Heaven's door: Interpreting the mechanism of action of N-acetylcysteine in tumor and immune cells
NAC, NAC, Knockin’ on Heaven's door: Interpreting the mechanism of action of N-acetylcysteine in tumor and immune cells. Balaraman Kalyanaraman. Redox Biol. 2022 Nov;57:102497. PMC9563555, F1

Redox-dependent antioxidant mechanisms of NAC. Intracellular GSH is synthesized from three amino acids: cysteine, glutamine, and glycine. Glutamine and cysteine levels are increased through transport of extracellular cystine and glutamine imported into cells. Glutamate-cysteine ligase (GCL) enables formation of γ-glutamyl cysteine and glycine catalyzed by GCL and glutathione synthetase (GSS) enzymes. GSH is formed by the GSS-catalyzed reaction between γ-glutamyl cysteine and glycine. Redox coupling to NADPH/NADP+ via thioredoxin (Trx) reductase-mediated oxidation/reduction of thioredoxin regulates the GSH/oxidized glutathione (GSSG) pathway catalyzed by glutathione reductase (GSR). GPX detoxifies H2O2 and lipid hydroperoxide using GSH as a substrate. This pathway also regulates transferrin receptor mediated iron signaling.NAC enhances GSH levels through a direct or indirect mechanism enhancing the detoxication of H2O2 and lipid peroxides described above. NAC also inhibits iron/heme catalyzed oxidations (ferroptosis), preventing the formation of more potent oxidants. NAC stimulates the NRF2-regulated cellular free iron responsible for iron-mediated lipid peroxidation or ferroptosis. NAC stimulates NRF2, thus inhibiting ferroptosis. NAC is metabolized to sulfanes that can directly react with ROS (superoxide and H2O2) and decrease their intracellular levels.This is an oversimplified version of the redox-coupled processes involved in the H2O2 detoxifying pathway. It does not include a redox relay for H2O2signaling through the redox activation pathway involving peroxiredoxin, STAT3 (signal transducer and activator of transcription 3), and thioredoxin []. However, NAC can influence ROS mechanisms through redox regulation of thiol-containing redox couples.

Text mining of the figure suggests these Mus musculus genes: H2-S, Gss, Gsr
